TNFRSF10A: innate immunity interactions
Curated in InnateDB. Organism: Homo sapiens.

- Complex of 3 interactors (physical association). anti bait coimmunoprecipitation, epithelial cell, lung cancer cell line, PMID 22421964
- TNFRSF10A physically interacts with CASP8 (physical interaction; CASP8 dna). coimmunoprecipitation, B cell, B-lymphoblastoid cell line, PMID 10894161; coimmunoprecipitation, monocyte, histiocytic lymphoma cell, PMID 17047155; coimmunoprecipitation, epithelial cell, prostate adenocarcinoma cell, PMID 17898872; enzymatic study, PMID 19343040
- TNFRSF10A physically interacts with FADD (physical interaction). coimmunoprecipitation, B cell, B-lymphoblastoid cell line, PMID 10894161; two hybrid, PMID 15452120; anti tag coimmunoprecipitation, epithelial cell, cervical cancer cell line, PMID 15452120
- TNFRSF10A physically interacts with TNFSF10 (physical interaction; TNFSF10 dna). anti tag coimmunoprecipitation, B cell, B-lymphoblastoid cell line, PMID 10894161